acinetobactin (cpd25929) in ModelSEED biochemistry

formula C16H19N4O5, charge 1, mass 332.0; SMILES C[C@H]1OC(c2cccc(O)c2O)=N[C@@H]1C(=O)N(O)CCc1c[nH]c[nH+]1; InChIKey FCWIGDCVHNNXFS-RNCFNFMXSA-O

Synonyms: pre-acinetobactin

MetaCyc CPD-9989

Formed in:
- N-hydroxyhistamine + DHB-methyloxazolinyl-BasB <=> ACP + acinetobactin (rxn44995)
Consumed in:
- acinetobactin <=> acinetobactin (rxn42659)